Targets of CDC7
Saccharomyces cerevisiae S288C, Saccharomyces Genome Database

Regulator gene: YDL017W, serine/threonine protein kinase CDC7

Activated targets (1):
- CTF19 (YPL018W), Ctf19p: Western blot, mitotic G1 phase
